References for The Non-Classical Protein Exporter (NCPE) Family (TC 9.A.27)
============================================================

Broquet, A.H., G. Thomas, J. Masliah, G. Trugnan, and M. Bachelet. (2003). Expression of the molecular chaperone Hsp70 in detergent-resistant microdomains correlates with its membrane delivery and release. J. Biol. Chem. 278: 21601-21606.
Cleves, A.E., D.N.W. Cooper, S.H. Barondes, and R.B. Kelly. (1996). A new pathway for protein export in Saccharomyces cerevisiae. J. Cell Biol. 133: 1017-1026.
Iwamoto, M., H. Shimizu, I. Muramatsu, and S. Oiki. (2010). A cytotoxic peptide from a marine sponge exhibits ion channel activity through vectorial-insertion into the membrane. FEBS Lett. 584: 3995-3999.
Kedra, D., H.Q. Pan, E. Seroussi, I. Fransson, C. Guilbaud, J.E. Collins, I. Dunham, E. Blennow, B.A. Roe, F. Piehl, and J.P. Dumanski. (1998). Characterization of the human synaptogyrin gene family. Hum. Genet. 103: 131-141.
Loibl, M., G. Grossmann, V. Stradalova, A. Klingl, R. Rachel, W. Tanner, J. Malinsky, and M. Opekarová. (2010). C terminus of Nce102 determines the structure and function of microdomains in the Saccharomyces cerevisiae plasma membrane. Eukaryot. Cell. 9: 1184-1192.
Schäfer, T., H. Zentgraf, C. Zehe, B. Brügger, J. Bernhagen, and W. Nickel. (2004). Unconventional secretion of fibroblast growth factor 2 is mediated by direct translocation across the plasma membrane of mammalian cells. J. Biol. Chem. 279: 6244-6251.